Text mining of the figure suggests these Homo sapiens genes: MIR1-1, IGF1, MTOR, BDNF, SRF
Text mining of the figure suggests these Mus musculus genes: Mir206, Mtor, tor, Bdnf, Srf

Caption: Pathways involved in miR-1, −206, and −33 regulation of respiratory muscle and peripheral skeletal muscle dysfunction in COPD. Black line: Peripheral skeletal muscle dysfunction; Green line: Respiratory muscle adaptation to overload. Abbreviations: Akt, protein kinase B; BDNF, brain-derived neurotrophic factor; CaN pathway, calcium-regulated neurophosphatase pathway; COPD, chronic obstructive pulmonary disease; GDF-15, growth differentiation factor 15; HDAC4, histone deacetylase 4; IGF-1, insulin-like growth factor-1; m TOR, mammalian target of rapamycin; Myostatin, muscle growth inhibitor; MEF2, muscle enhancement factor 2; NF-κB, enhanced κ-light chain of nuclear factor-activated B cells; P75NTR, neurotrophic factor receptor; PI3K, phosphatidylinositol 3 kinase; SRF, serum response factor; down (↓); up (↑); transform (→).
Paper: The role of muscle-specific MicroRNAs in patients with chronic obstructive pulmonary disease and skeletal muscle dysfunction. Hui Zhao, et al. Front Physiol. 2022;13:954364. PMC9633658, F1
Pathway figure: Muscle-specific MicroRNAs in patients with chronic obstructive pulmonary disease and skeletal muscle dysfunction
